L-tyrosine:2-oxoglutarate aminotransferase
KEGG reaction R00734

[Equation]
L-Tyrosine + 2-Oxoglutarate <=> 3-(4-Hydroxyphenyl)pyruvate + L-Glutamate

[Compounds]
L-Glutamate (C00025, C5H9NO4)
2-Oxoglutarate (C00026, C5H6O5)
L-Tyrosine (C00082, C9H11NO3)
3-(4-Hydroxyphenyl)pyruvate (C01179, C9H8O4)

[Substrate-product pairs]
L-Glutamate / 2-Oxoglutarate (RC00006)
L-Tyrosine / 3-(4-Hydroxyphenyl)pyruvate (RC00006)

[Pathways]
Ubiquinone and other terpenoid-quinone biosynthesis (map00130)
Tyrosine metabolism (map00350)
Phenylalanine, tyrosine and tryptophan biosynthesis (map00400)
Novobiocin biosynthesis (map00401)
Isoquinoline alkaloid biosynthesis (map00950)
Metabolic pathways (map01100)
Biosynthesis of secondary metabolites (map01110)
2-Oxocarboxylic acid metabolism (map01210)
Biosynthesis of amino acids (map01230)

[Modules]
Tyrosine biosynthesis, chorismate => HPP => tyrosine (M00025)
Tyrosine degradation, tyrosine => homogentisate (M00044)

[Enzymes]
aspartate transaminase (EC 2.6.1.1)
tyrosine transaminase (EC 2.6.1.5)
aromatic-amino-acid transaminase (EC 2.6.1.57)
histidinol-phosphate transaminase (EC 2.6.1.9)

[Orthologs]
aspartate aminotransferase, chloroplastic (ASP5, K00811): Arabidopsis ASP5
aspartate aminotransferase (aspB, K00812)
aspartate aminotransferase (aspC, K00813): E. coli aspC
tyrosine aminotransferase (TAT, K00815): human TAT; Arabidopsis TAT3, AT4G23590, AT4G28410, AT4G28420, AT5G36160, TAT7
histidinol-phosphate aminotransferase (hisC, K00817): budding yeast HIS5; Arabidopsis HISN6B, HPA1; E. coli hisC
aromatic-amino-acid transaminase (tyrB, K00832): E. coli tyrB
aromatic amino acid aminotransferase I / 2-aminoadipate transaminase (ARO8, K00838): budding yeast ARO8
aromatic amino acid aminotransferase II (ARO9, K05821): budding yeast ARO9
aspartate aminotransferase (yhdR, K11358)
aspartate aminotransferase, cytoplasmic (GOT1, AAT2, K14454): human GOT1L1, GOT1; budding yeast AAT2; Arabidopsis ASP4, ASP3, ASP2
aspartate aminotransferase, mitochondrial (GOT2, K14455): human GOT2; budding yeast AAT1; Arabidopsis ASP1
bifunctional aspartate aminotransferase and glutamate/aspartate-prephenate aminotransferase (PAT, AAT, K15849): Arabidopsis AAT

[Cross-references]
RHEA: 15096

[References]
Meganathan R. Ubiquinone biosynthesis in microorganisms. FEMS Microbiol Lett 203:131-9 (2001) PMID:11583838
